(2R,3aS,5aS,10S,14S,15R,18aS,18bR)-10-ethyl-2,14-dihydroxy-15-methyl-1H,2H,3H,3aH,5aH,8H,10H,11H,12H,13H,14H,15H,16H,18aH,18bH-indeno[5,4-e]oxacyclopentadecane-8,16-dione (cpd35755) in ModelSEED biochemistry

formula C24H34O5, charge 0, mass 402.53; SMILES CC[C@H]1CCC[C@H](O)[C@@H](C)C(=O)/C=C/[C@H]2[C@@H]3C[C@H](O)C[C@H]3C=C[C@H]2/C=C/C(=O)O1; InChIKey BINMOURRBYQUKD-MBPIVLONSA-N

Synonyms: spinosyn tricyclic macrolactone

MetaCyc CPD-14629

Formed in:
- (3E,5E,7E,10R,12Z,14E,17R,18S,22S)-22-ethyl-10,18-dihydroxy-17-methyl-1-oxacyclodocosa-3,5,7,12,14-pentaene-2,16-dione => (2R,3aS,5aS,10S,14S,15R,18aS,18bR)-10-ethyl-2,14-dihydroxy-15-methyl-1H,2H,3H,3aH,5aH,8H,10H,11H,12H,13H,14H,15H,16H,18aH,18bH-indeno[5,4-e]oxacyclopentadecane-8,16-dione (rxn47603)
Consumed in:
- dTDP-rhamnose + (2R,3aS,5aS,10S,14S,15R,18aS,18bR)-10-ethyl-2,14-dihydroxy-15-methyl-1H,2H,3H,3aH,5aH,8H,10H,11H,12H,13H,14H,15H,16H,18aH,18bH-indeno[5,4-e]oxacyclopentadecane-8,16-dione <=> H+ + dTDP + (2R,3aS,5aS,10S,14S,15R,18aS,18bR)-10-ethyl-14-hydroxy-15-methyl-2-{[(3R,4R,5R,6S)-3,4,5-trihydroxy-6-methyloxan-2-yl]oxy}-1H,2H,3H,3aH,5aH,8H,10H,11H,12H,13H,14H,15H,16H,18aH,18bH-indeno[5,4-e]oxacyclopentadecane-8,16-dione (rxn41766)